# R2TP co-chaperone complex
Organism: Saccharomyces cerevisiae S288C
Complex Portal accession: CPX-1814

Co-chaperone that plays a role in box C/D snoRNP assembly/maintenance, especially under stress conditions. Also involved in the proper accumulation of box H/ACA small nucleolar RNAs. Regulates the stability of phosphatidylinositol 3-kinase-related protein kinases (PIKKs) such as TEL1 (P38110) and MEC1 (P38111), which are required for checkpoint signaling. Newly synthesized PIKK interacts with TEL2, in the TEL2–TTI1–TTI2 complex (CPX-1422), assisted by HSP90 (P02829). Phosphorylated TEl2 then mediates the interaction between PIKK and R2TP complex to eventually lead to the proper assembly of PIKK.

Gene Ontology: protein stabilization (GO:0050821); box C/D snoRNP assembly (GO:0000492); R2TP complex (GO:0097255)

Components:
- TAH1 (TPR repeat-containing protein associated with Hsp90, UniProt P25638)
- PIH1 (Protein interacting with Hsp90 1, UniProt P38768)
- RVB1 (RuvB-like protein 1, UniProt Q03940)
- RVB2 (RuvB-like protein 2, UniProt Q12464)

Evidence: biological system reconstruction evidence based on inference from background scientific knowledge used in manual assertion (ECO:0005547)
References: PMID 21925213